MNXR107532: pantothenate amidohydrolase

Reaction: (R)-pantothenate + H2O = beta-alanine + (R)-pantoate
Mass and charge balanced.
Compounds:
- (R)-pantothenate (MNXM1371612; chebi:29032), C9H16NO5, charge -1, SMILES CC(C)(CO)[C@@H](O)C(=O)NCCC(=O)[O-]
- H2O (WATER; mnx:WATER), H2O, charge 0, SMILES [H]O[H]
- beta-alanine (MNXM144; chebi:57966), C3H7NO2, charge 0, SMILES [NH3+]CCC(=O)[O-]
- (R)-pantoate (MNXM593; chebi:15980), C6H11O4, charge -1, SMILES CC(C)(CO)[C@@H](O)C(=O)[O-]
EC numbers: 3.5.1.22 (pantothenase)

The same reaction in each source database:
- KEGG R02474 (pantothenate amidohydrolase): Pantothenate + H2O <=> (R)-Pantoate + beta-Alanine
- MetaCyc PANTOTHENASE-RXN: (R)-pantothenate + H2O => beta-alanine + (R)-pantoate
- Rhea 12448: (R)-pantothenate + H2O = (R)-pantoate + beta-alanine
- ModelSEED rxn01792 (Pantothenate amidohydrolase; (R)-pantothenate amidohydrolase; R02474; pantothenase; pantothenate amidohydrolase; pantothenate hydrolase): H2O + PAN = beta-Alanine + Pantoate
